Category: Vinculin/alpha-catenin
Organism: Homo sapiens
Source: UniProt family, family

Members (5):
1. CTNNA1, CTNNA2, CTNNA3, CTNNAL1, VCL